MNXR203109: reaction in the MetaNetX namespace

Reaction: 3-hydroxypyruvate (MNXM392) + D-glyceraldehyde (MNXM435) = 2-dehydro-D-gluconate (MNXM582)
Mass and charge balanced.
Compounds:
- 3-hydroxypyruvate (MNXM392; chebi:17180), C3H3O4, charge -1, SMILES O=C([O-])C(=O)CO
- D-glyceraldehyde (MNXM435; chebi:17378), C3H6O3, charge 0, SMILES O=C[C@H](O)CO
- 2-dehydro-D-gluconate (MNXM582; chebi:16808), C6H9O7, charge -1, SMILES O=C([O-])C(=O)[C@@H](O)[C@H](O)[C@H](O)CO

The same reaction in each source database:
- Rhea 80043: D-glyceraldehyde + 3-hydroxypyruvate = 2-dehydro-D-gluconate
